Biliverdin Reductase A in the Regulation of Insulin Signaling in Metabolic and Neurodegenerative Diseases: An Update
Role of Biliverdin Reductase A in the Regulation of Insulin Signaling in Metabolic and Neurodegenerative Diseases: An Update. Flavia Agata Cimini, et al. Int J Mol Sci. 2022 May;23(10):5574. PMC9141761, F1

Known sites of BVR-A interaction in the insulin signaling pathway. Under physiological conditions, the activation of insulin signaling requires the binding of insulin to the insulin receptor (IR), which auto-phosphorylates on Tyr residues (Y, e.g., Tyr1158/1162/1163) and promotes the receptor tyrosine kinase-mediated phosphorylation of its substrate (IRS1) on specific Tyr residues (e.g., 632). In parallel, IR phosphorylates BVR-A on specific Tyr residues and activates BVR-A to function as Ser/Thr/Tyr kinase. Then, as part of a regulatory loop, BVR-A phosphorylates IRS1 on inhibitory Ser residues (S, e.g., Ser307) to avoid IRS1 aberrant activation in response to IR. Once activated, IRS1 works as a scaffold protein, driving the activation of the two main arms of the insulin signaling: (1) the Ras/Raf/MAPK pathway (ERK1/2) mainly involved in gene transcription; and (2) the PI3K/Akt axis that is critical for glucose uptake as well as for protein and lipid metabolism. Moreover, Akt promotes the phosphorylation of several targets, among which are: (1) GSK3β (on Ser9, inhibitory site), which has a role in energy production; and (2) mTOR (on Ser2448, activating site), which regulates protein synthesis and autophagy. Within both axes, BVR-A works as kinase or as scaffold protein facilitating: (1) ERK1/2 phosphorylation and the subsequent translocation in the nucleus and followed by the activation of Elk1; (2) the PDK1-mediated activation of Akt; (3) PDK1-mediated activation of the atypical PKCζ; (4) the Akt-mediated inhibition of GSK3β. Moreover, BVR-A was found to be essential for the AMPK-mediated inhibition of mTOR. Under condition of energy depletion, AMPK directly senses increases in AMP:ATP and ADP:ATP ratios, thus promoting the inhibition of mTOR to block the processes that deplete cellular ATP (e.g., protein synthesis and cell cycle progression, controlling cell size and preventing apoptosis). Moreover, AMPK is activated in response to nitrosative stress and that occurs independently of AMP/ATP levels. Conversely, reduced AMPK activation leads to mTOR hyper-activation. Arrows represent stimulation; lines represent inhibition. See text for more details.

Automatic matches of the figure's words to Homo sapiens gene names (unchecked): ELK1, IRS1, GSK3B, PDK1, MTOR
